COLLAGEN signalling
Organism: Mus musculus
Source: CellChatDB v2

Ligand -> receptor pairs (+ joins subunits):
1. Col1a1 -> Itga1+Itgb1 (ecm-receptor; KEGG: mmu04512)
2. Col1a2 -> Itga1+Itgb1 (ecm-receptor; KEGG: mmu04512)
3. Col2a1 -> Itga1+Itgb1 (ecm-receptor; KEGG: mmu04512)
4. Col4a1 -> Itga1+Itgb1 (ecm-receptor; KEGG: mmu04512)
5. Col4a2 -> Itga1+Itgb1 (ecm-receptor; KEGG: mmu04512)
6. Col4a3 -> Itga1+Itgb1 (ecm-receptor; KEGG: mmu04512)
7. Col4a4 -> Itga1+Itgb1 (ecm-receptor; KEGG: mmu04512)
8. Col4a5 -> Itga1+Itgb1 (ecm-receptor; KEGG: mmu04512)
9. Col4a6 -> Itga1+Itgb1 (ecm-receptor; KEGG: mmu04512)
10. Col6a1 -> Itga1+Itgb1 (ecm-receptor; KEGG: mmu04512)
11. Col6a2 -> Itga1+Itgb1 (ecm-receptor; KEGG: mmu04512)
12. Col6a3 -> Itga1+Itgb1 (ecm-receptor; KEGG: mmu04512)
13. Col6a4 -> Itga1+Itgb1 (ecm-receptor; KEGG: mmu04512)
14. Col6a5 -> Itga1+Itgb1 (ecm-receptor; KEGG: mmu04512)
15. Col6a6 -> Itga1+Itgb1 (ecm-receptor; KEGG: mmu04512)
16. Col9a1 -> Itga1+Itgb1 (ecm-receptor; KEGG: mmu04512)
17. Col9a2 -> Itga1+Itgb1 (ecm-receptor; KEGG: mmu04512)
18. Col9a3 -> Itga1+Itgb1 (ecm-receptor; KEGG: mmu04512)
19. Col1a1 -> Itga2+Itgb1 (ecm-receptor; KEGG: mmu04512)
20. Col1a2 -> Itga2+Itgb1 (ecm-receptor; KEGG: mmu04512)
21. Col2a1 -> Itga2+Itgb1 (ecm-receptor; KEGG: mmu04512)
22. Col4a1 -> Itga2+Itgb1 (ecm-receptor; KEGG: mmu04512)
23. Col4a2 -> Itga2+Itgb1 (ecm-receptor; KEGG: mmu04512)
24. Col4a3 -> Itga2+Itgb1 (ecm-receptor; KEGG: mmu04512)
25. Col4a4 -> Itga2+Itgb1 (ecm-receptor; KEGG: mmu04512)
26. Col4a5 -> Itga2+Itgb1 (ecm-receptor; KEGG: mmu04512)
27. Col4a6 -> Itga2+Itgb1 (ecm-receptor; KEGG: mmu04512)
28. Col6a1 -> Itga2+Itgb1 (ecm-receptor; KEGG: mmu04512)
29. Col6a2 -> Itga2+Itgb1 (ecm-receptor; KEGG: mmu04512)
30. Col6a3 -> Itga2+Itgb1 (ecm-receptor; KEGG: mmu04512)
31. Col6a4 -> Itga2+Itgb1 (ecm-receptor; KEGG: mmu04512)
32. Col6a5 -> Itga2+Itgb1 (ecm-receptor; KEGG: mmu04512)
33. Col6a6 -> Itga2+Itgb1 (ecm-receptor; KEGG: mmu04512)
34. Col9a1 -> Itga2+Itgb1 (ecm-receptor; KEGG: mmu04512)
35. Col9a2 -> Itga2+Itgb1 (ecm-receptor; KEGG: mmu04512)
36. Col9a3 -> Itga2+Itgb1 (ecm-receptor; KEGG: mmu04512)
37. Col1a1 -> Itga3+Itgb1 (ecm-receptor; KEGG: mmu04512)
38. Col1a2 -> Itga3+Itgb1 (ecm-receptor; KEGG: mmu04512)
39. Col2a1 -> Itga3+Itgb1 (ecm-receptor; KEGG: mmu04512)
40. Col4a1 -> Itga3+Itgb1 (ecm-receptor; KEGG: mmu04512)
41. Col4a2 -> Itga3+Itgb1 (ecm-receptor; KEGG: mmu04512)
42. Col4a3 -> Itga3+Itgb1 (ecm-receptor; KEGG: mmu04512)
43. Col4a4 -> Itga3+Itgb1 (ecm-receptor; KEGG: mmu04512)
44. Col4a5 -> Itga3+Itgb1 (ecm-receptor; KEGG: mmu04512)
45. Col4a6 -> Itga3+Itgb1 (ecm-receptor; KEGG: mmu04512)
46. Col6a1 -> Itga3+Itgb1 (ecm-receptor; KEGG: mmu04512)
47. Col6a2 -> Itga3+Itgb1 (ecm-receptor; KEGG: mmu04512)
48. Col6a3 -> Itga3+Itgb1 (ecm-receptor; KEGG: mmu04512)
49. Col6a4 -> Itga3+Itgb1 (ecm-receptor; KEGG: mmu04512)
50. Col6a5 -> Itga3+Itgb1 (ecm-receptor; KEGG: mmu04512)
51. Col6a6 -> Itga3+Itgb1 (ecm-receptor; KEGG: mmu04512)
52. Col9a1 -> Itga3+Itgb1 (ecm-receptor; KEGG: mmu04512)
53. Col9a2 -> Itga3+Itgb1 (ecm-receptor; KEGG: mmu04512)
54. Col9a3 -> Itga3+Itgb1 (ecm-receptor; KEGG: mmu04512)
55. Col1a1 -> Itga9+Itgb1 (ecm-receptor; KEGG: mmu04512)
56. Col1a2 -> Itga9+Itgb1 (ecm-receptor; KEGG: mmu04512)
57. Col2a1 -> Itga9+Itgb1 (ecm-receptor; KEGG: mmu04512)
58. Col4a1 -> Itga9+Itgb1 (ecm-receptor; KEGG: mmu04512)
59. Col4a2 -> Itga9+Itgb1 (ecm-receptor; KEGG: mmu04512)
60. Col4a3 -> Itga9+Itgb1 (ecm-receptor; KEGG: mmu04512)
61. Col4a4 -> Itga9+Itgb1 (ecm-receptor; KEGG: mmu04512)
62. Col4a5 -> Itga9+Itgb1 (ecm-receptor; KEGG: mmu04512)
63. Col4a6 -> Itga9+Itgb1 (ecm-receptor; KEGG: mmu04512)
64. Col6a1 -> Itga9+Itgb1 (ecm-receptor; KEGG: mmu04512)
65. Col6a2 -> Itga9+Itgb1 (ecm-receptor; KEGG: mmu04512)
66. Col6a3 -> Itga9+Itgb1 (ecm-receptor; KEGG: mmu04512)
67. Col6a4 -> Itga9+Itgb1 (ecm-receptor; KEGG: mmu04512)
68. Col6a5 -> Itga9+Itgb1 (ecm-receptor; KEGG: mmu04512)
69. Col6a6 -> Itga9+Itgb1 (ecm-receptor; KEGG: mmu04512)
70. Col9a1 -> Itga9+Itgb1 (ecm-receptor; KEGG: mmu04512)
71. Col9a2 -> Itga9+Itgb1 (ecm-receptor; KEGG: mmu04512)
72. Col9a3 -> Itga9+Itgb1 (ecm-receptor; KEGG: mmu04512)
73. Col1a1 -> Itga10+Itgb1 (ecm-receptor; KEGG: mmu04512)
74. Col1a2 -> Itga10+Itgb1 (ecm-receptor; KEGG: mmu04512)
75. Col2a1 -> Itga10+Itgb1 (ecm-receptor; KEGG: mmu04512)
76. Col4a1 -> Itga10+Itgb1 (ecm-receptor; KEGG: mmu04512)
77. Col4a2 -> Itga10+Itgb1 (ecm-receptor; KEGG: mmu04512)
78. Col4a3 -> Itga10+Itgb1 (ecm-receptor; KEGG: mmu04512)
79. Col4a4 -> Itga10+Itgb1 (ecm-receptor; KEGG: mmu04512)
80. Col4a5 -> Itga10+Itgb1 (ecm-receptor; KEGG: mmu04512)
81. Col4a6 -> Itga10+Itgb1 (ecm-receptor; KEGG: mmu04512)
82. Col6a1 -> Itga10+Itgb1 (ecm-receptor; KEGG: mmu04512)
83. Col6a2 -> Itga10+Itgb1 (ecm-receptor; KEGG: mmu04512)
84. Col6a3 -> Itga10+Itgb1 (ecm-receptor; KEGG: mmu04512)
85. Col6a4 -> Itga10+Itgb1 (ecm-receptor; KEGG: mmu04512)
86. Col6a5 -> Itga10+Itgb1 (ecm-receptor; KEGG: mmu04512)
87. Col6a6 -> Itga10+Itgb1 (ecm-receptor; KEGG: mmu04512)
88. Col9a1 -> Itga10+Itgb1 (ecm-receptor; KEGG: mmu04512)
89. Col9a2 -> Itga10+Itgb1 (ecm-receptor; KEGG: mmu04512)
90. Col9a3 -> Itga10+Itgb1 (ecm-receptor; KEGG: mmu04512)
91. Col1a1 -> Itga11+Itgb1 (ecm-receptor; KEGG: mmu04512)
92. Col1a2 -> Itga11+Itgb1 (ecm-receptor; KEGG: mmu04512)
93. Col2a1 -> Itga11+Itgb1 (ecm-receptor; KEGG: mmu04512)
94. Col4a1 -> Itga11+Itgb1 (ecm-receptor; KEGG: mmu04512)
95. Col4a2 -> Itga11+Itgb1 (ecm-receptor; KEGG: mmu04512)
96. Col4a3 -> Itga11+Itgb1 (ecm-receptor; KEGG: mmu04512)
97. Col4a4 -> Itga11+Itgb1 (ecm-receptor; KEGG: mmu04512)
98. Col4a5 -> Itga11+Itgb1 (ecm-receptor; KEGG: mmu04512)
99. Col4a6 -> Itga11+Itgb1 (ecm-receptor; KEGG: mmu04512)
100. Col6a1 -> Itga11+Itgb1 (ecm-receptor; KEGG: mmu04512)
101. Col6a2 -> Itga11+Itgb1 (ecm-receptor; KEGG: mmu04512)
102. Col6a3 -> Itga11+Itgb1 (ecm-receptor; KEGG: mmu04512)
103. Col6a4 -> Itga11+Itgb1 (ecm-receptor; KEGG: mmu04512)
104. Col6a5 -> Itga11+Itgb1 (ecm-receptor; KEGG: mmu04512)
105. Col6a6 -> Itga11+Itgb1 (ecm-receptor; KEGG: mmu04512)
106. Col9a1 -> Itga11+Itgb1 (ecm-receptor; KEGG: mmu04512)
107. Col9a2 -> Itga11+Itgb1 (ecm-receptor; KEGG: mmu04512)
108. Col9a3 -> Itga11+Itgb1 (ecm-receptor; KEGG: mmu04512)
109. Col1a1 -> Itgav+Itgb8 (ecm-receptor; KEGG: mmu04512)
110. Col1a2 -> Itgav+Itgb8 (ecm-receptor; KEGG: mmu04512)
111. Col2a1 -> Itgav+Itgb8 (ecm-receptor; KEGG: mmu04512)
112. Col4a1 -> Itgav+Itgb8 (ecm-receptor; KEGG: mmu04512)
113. Col4a2 -> Itgav+Itgb8 (ecm-receptor; KEGG: mmu04512)
114. Col4a3 -> Itgav+Itgb8 (ecm-receptor; KEGG: mmu04512)
115. Col4a4 -> Itgav+Itgb8 (ecm-receptor; KEGG: mmu04512)
116. Col4a5 -> Itgav+Itgb8 (ecm-receptor; KEGG: mmu04512)
117. Col4a6 -> Itgav+Itgb8 (ecm-receptor; KEGG: mmu04512)
118. Col6a1 -> Itgav+Itgb8 (ecm-receptor; KEGG: mmu04512)
119. Col6a2 -> Itgav+Itgb8 (ecm-receptor; KEGG: mmu04512)
120. Col6a3 -> Itgav+Itgb8 (ecm-receptor; KEGG: mmu04512)
121. Col6a4 -> Itgav+Itgb8 (ecm-receptor; KEGG: mmu04512)
122. Col6a5 -> Itgav+Itgb8 (ecm-receptor; KEGG: mmu04512)
123. Col6a6 -> Itgav+Itgb8 (ecm-receptor; KEGG: mmu04512)
124. Col9a1 -> Itgav+Itgb8 (ecm-receptor; KEGG: mmu04512)
125. Col9a2 -> Itgav+Itgb8 (ecm-receptor; KEGG: mmu04512)
126. Col9a3 -> Itgav+Itgb8 (ecm-receptor; KEGG: mmu04512)
127. Col1a1 -> Cd44 (ecm-receptor; KEGG: mmu04512)
128. Col1a2 -> Cd44 (ecm-receptor; KEGG: mmu04512)
129. Col2a1 -> Cd44 (ecm-receptor; KEGG: mmu04512)
130. Col4a1 -> Cd44 (ecm-receptor; KEGG: mmu04512)
131. Col4a2 -> Cd44 (ecm-receptor; KEGG: mmu04512)
132. Col4a3 -> Cd44 (ecm-receptor; KEGG: mmu04512)
133. Col4a4 -> Cd44 (ecm-receptor; KEGG: mmu04512)
134. Col4a5 -> Cd44 (ecm-receptor; KEGG: mmu04512)
135. Col4a6 -> Cd44 (ecm-receptor; KEGG: mmu04512)
136. Col6a1 -> Cd44 (ecm-receptor; KEGG: mmu04512)
137. Col6a2 -> Cd44 (ecm-receptor; KEGG: mmu04512)
138. Col6a3 -> Cd44 (ecm-receptor; KEGG: mmu04512)
139. Col6a4 -> Cd44 (ecm-receptor; KEGG: mmu04512)
140. Col6a5 -> Cd44 (ecm-receptor; KEGG: mmu04512)
141. Col6a6 -> Cd44 (ecm-receptor; KEGG: mmu04512)
142. Col9a1 -> Cd44 (ecm-receptor; KEGG: mmu04512)
143. Col9a2 -> Cd44 (ecm-receptor; KEGG: mmu04512)
144. Col9a3 -> Cd44 (ecm-receptor; KEGG: mmu04512)
145. Col1a1 -> Sdc1 (ecm-receptor; KEGG: mmu04512)
146. Col1a2 -> Sdc1 (ecm-receptor; KEGG: mmu04512)
147. Col2a1 -> Sdc1 (ecm-receptor; KEGG: mmu04512)
148. Col4a1 -> Sdc1 (ecm-receptor; KEGG: mmu04512)
149. Col4a2 -> Sdc1 (ecm-receptor; KEGG: mmu04512)
150. Col4a3 -> Sdc1 (ecm-receptor; KEGG: mmu04512)
151. Col4a4 -> Sdc1 (ecm-receptor; KEGG: mmu04512)
152. Col4a5 -> Sdc1 (ecm-receptor; KEGG: mmu04512)
153. Col4a6 -> Sdc1 (ecm-receptor; KEGG: mmu04512)
154. Col6a1 -> Sdc1 (ecm-receptor; KEGG: mmu04512)
155. Col6a2 -> Sdc1 (ecm-receptor; KEGG: mmu04512)
156. Col6a3 -> Sdc1 (ecm-receptor; KEGG: mmu04512)
157. Col6a4 -> Sdc1 (ecm-receptor; KEGG: mmu04512)
158. Col6a5 -> Sdc1 (ecm-receptor; KEGG: mmu04512)
159. Col6a6 -> Sdc1 (ecm-receptor; KEGG: mmu04512)
160. Col9a1 -> Sdc1 (ecm-receptor; KEGG: mmu04512)
161. Col9a2 -> Sdc1 (ecm-receptor; KEGG: mmu04512)
162. Col9a3 -> Sdc1 (ecm-receptor; KEGG: mmu04512)
163. Col1a1 -> Sdc4 (ecm-receptor; KEGG: mmu04512)
164. Col1a2 -> Sdc4 (ecm-receptor; KEGG: mmu04512)
165. Col2a1 -> Sdc4 (ecm-receptor; KEGG: mmu04512)
166. Col4a1 -> Sdc4 (ecm-receptor; KEGG: mmu04512)
167. Col4a2 -> Sdc4 (ecm-receptor; KEGG: mmu04512)
168. Col4a3 -> Sdc4 (ecm-receptor; KEGG: mmu04512)
169. Col4a4 -> Sdc4 (ecm-receptor; KEGG: mmu04512)
170. Col4a5 -> Sdc4 (ecm-receptor; KEGG: mmu04512)
171. Col4a6 -> Sdc4 (ecm-receptor; KEGG: mmu04512)
172. Col6a1 -> Sdc4 (ecm-receptor; KEGG: mmu04512)
173. Col6a2 -> Sdc4 (ecm-receptor; KEGG: mmu04512)
174. Col6a3 -> Sdc4 (ecm-receptor; KEGG: mmu04512)
175. Col6a4 -> Sdc4 (ecm-receptor; KEGG: mmu04512)
176. Col6a5 -> Sdc4 (ecm-receptor; KEGG: mmu04512)
177. Col6a6 -> Sdc4 (ecm-receptor; KEGG: mmu04512)
178. Col9a1 -> Sdc4 (ecm-receptor; KEGG: mmu04512)
179. Col9a2 -> Sdc4 (ecm-receptor; KEGG: mmu04512)
180. Col9a3 -> Sdc4 (ecm-receptor; KEGG: mmu04512)
181. Col1a1 -> Gp6 (ecm-receptor; KEGG: mmu04512)
182. Col1a2 -> Gp6 (ecm-receptor; KEGG: mmu04512)
183. Col2a1 -> Gp6 (ecm-receptor; KEGG: mmu04512)
184. Col4a1 -> Gp6 (ecm-receptor; KEGG: mmu04512)
185. Col4a2 -> Gp6 (ecm-receptor; KEGG: mmu04512)
186. Col4a3 -> Gp6 (ecm-receptor; KEGG: mmu04512)
187. Col4a4 -> Gp6 (ecm-receptor; KEGG: mmu04512)
188. Col4a5 -> Gp6 (ecm-receptor; KEGG: mmu04512)
189. Col4a6 -> Gp6 (ecm-receptor; KEGG: mmu04512)
190. Col6a1 -> Gp6 (ecm-receptor; KEGG: mmu04512)
191. Col6a2 -> Gp6 (ecm-receptor; KEGG: mmu04512)
192. Col6a3 -> Gp6 (ecm-receptor; KEGG: mmu04512)
193. Col6a4 -> Gp6 (ecm-receptor; KEGG: mmu04512)
194. Col6a5 -> Gp6 (ecm-receptor; KEGG: mmu04512)
195. Col6a6 -> Gp6 (ecm-receptor; KEGG: mmu04512)
196. Col9a1 -> Gp6 (ecm-receptor; KEGG: mmu04512)
197. Col9a2 -> Gp6 (ecm-receptor; KEGG: mmu04512)
198. Col9a3 -> Gp6 (ecm-receptor; KEGG: mmu04512)

Ligand-side genes: Col1a1 (Collagen alpha-1(I) chain); Col1a2 (Collagen alpha-2(I) chain); Col2a1 (Collagen alpha-1(II) chain); Col4a1 (Collagen alpha-1(IV) chain); Col4a2 (Collagen alpha-2(IV) chain); Col4a3 (Collagen alpha-3(IV) chain); Col4a4 (Collagen alpha-4(IV) chain); Col4a5 (Collagen alpha-5(IV) chain); Col4a6; Col6a1 (Collagen alpha-1(VI) chain); Col6a2 (Collagen alpha-2(VI) chain); Col6a3; Col6a4 (Collagen alpha-4(VI) chain); Col6a5 (Collagen alpha-5(VI) chain); Col6a6 (Collagen alpha-6(VI) chain); Col9a1 (Collagen alpha-1(IX) chain); Col9a2 (Collagen alpha-2(IX) chain); Col9a3
Receptor genes: Cd44 (CD44 antigen); Gp6 (Platelet glycoprotein VI); Itga1 (Integrin alpha-1); Itga10; Itga11 (Integrin alpha-11); Itga2 (Integrin alpha-2); Itga3 (Integrin alpha-3); Itga9 (Integrin alpha-9); Itgav (Integrin alpha-V); Itgb1 (Integrin beta-1); Itgb8 (Integrin beta-8); Sdc1 (Syndecan-1); Sdc4 (Syndecan-4)